Candidate Homo sapiens genes, from OCR of the figure and alias matching: MAPK12, MAPK10, MAPK3, MAPK11, MAPK13, MAPK1, MAPK14, MAPK9, MAPK8

Caption: Schematic diagram illustrating the signaling pathway involved in the regulation of HSP70 in cisplatin-induced HGC-27 cell apoptosis. HSP70, heat shock protein 70; ERK, extracellular signal-regulated kinase; JNK, c-Jun N-terminal kinase.
Paper: Inducible HSP70 antagonizes cisplatin-induced cell apoptosis through inhibition of the MAPK signaling pathway in HGC-27 cells. Lili Sheng, et al. Int J Mol Med. 2018 Oct;42(4):2089-2097. PMC6108861, F6
Pathway figure: Schematic diagram illustrating the signaling pathway involved in the regulation of HSP70 in cisplatin-induced HGC-27 cell apoptosis
